Wnt Signaling in Inner Blood–Retinal Barrier Maintenance
Wnt Signaling in Inner Blood–Retinal Barrier Maintenance. Felix Yemanyi, et al. Int J Mol Sci. 2021 Nov;22(21):11877. PMC8584977, F5

Graphical illustration of molecular mechanisms underlying the role of Wnt signaling in regulating both paracellular transport and transcytosis across the retinal vascular endothelium. Under physiological conditions in the retina, a Wnt ligand (Norrin or Wnt) binds to the FZD4 receptor and LRP5/6 co-receptor complex to activate the canonical Wnt signaling pathway in RMECs. This prevents phosphorylation and degradation of β-catenin in the cytoplasm. Stabilized cytoplasmic β-catenin may either become a major component of adherens junctions to regulate paracellular-mediated iBRB integrity by stabilizing tight junctional proteins such as Claudin5, or translocate into the nucleus to directly bind to and activate expression of Claudin5 and Mfsd2a genes. Whereas the former, Claudin5, is important for maintaining paracellular-dependent iBRB integrity, the latter, MFSD2A, is a membrane transport protein that represses CAV1 protein levels, inhibits CAV1-positive caveolae formation, and restricts EC caveolar transcytosis to maintain iBRB integrity. FZD, Frizzled; LRP, low-density lipoprotein receptor-related protein; TCF, T cell factor; MFSD2A, major facilitator superfamily domain-containing protein 2a; CAV1, caveolin-1; RMEC, retinal microvascular endothelial cells; iBRB, inner blood–retinal barrier; EC, endothelial cells. Figure adapted with permission from Wang et al., Sci. Adv. 2020.

Candidate Homo sapiens genes, from OCR of the figure and alias matching: C5, LRP6, LRP5, FZD4, MFSD2A, CTNNB1
